A KEGG ortholog group

Reactions catalysed
* S-Adenosyl-L-methionine + 8-Amino-7-oxononanoate <=> S-Adenosyl-4-methylthio-2-oxobutanoate + 7,8-Diaminononanoate (R03231)

Pathways
* Biotin metabolism (map00780)
* Metabolic pathways (map01100)
* Biosynthesis of cofactors (map01240)

Modules
* Biotin biosynthesis, pimeloyl-ACP/CoA => biotin (M00123)
* Biotin biosynthesis, BioW pathway, pimelate => pimeloyl-CoA => biotin (M00577)

Functional classification
* KEGG Orthology (KO) > Brite Hierarchies > Protein families: metabolism > Amino acid related enzymes
* Enzymes > 2. Transferases > 2.6  Transferring nitrogenous groups > 2.6.1  Transaminases > 2.6.1.62  adenosylmethionine---8-amino-7-oxononanoate transaminase
* Amino acid related enzymes > Aminotransferase (transaminase) > Class III

The ortholog described above: adenosylmethionine---8-amino-7-oxononanoate aminotransferase
KEGG ortholog K00833
Symbol: bioA
EC: 2.6.1.62

Genes in model organisms
* Saccharomyces cerevisiae (budding yeast): BIO3
* Escherichia coli K-12 MG1655: bioA
* Mycobacterium tuberculosis H37Rv: bioA
* Pseudomonas aeruginosa PAO1: bioA

Cross-references
* COG: COG0161
* GO: 0004015

References
* Stoner GL and Eisenberg MA. Purification and properties of 7, 8-diaminopelargonic acid aminotransferase. J Biol Chem 250:4029-36 (1975) PMID:1092681
* Otsuka AJ et al. The Escherichia coli biotin biosynthetic enzyme sequences predicted from the nucleotide sequence of the bio operon. J Biol Chem 263:19577-85 (1988) PMID:3058702
